Organism: Homo sapiens
Source: DisGeNet, disease

Members (8):
AKT2, CAV1, CIDEC, LIPE, LMNA, PLIN1, PPARG, PPP1R3A

Category: Familial Partial Lipodystrophy, Type 2